MNXR198168: Xylulose reductase

Reaction: L-xylulose (MNXM1371095) + H(+) (MNXM1) + NADPH (MNXM738702) = NADP(+) (MNXM5) + xylitol (MNXM737068)
Mass and charge balanced.
Compounds:
- L-xylulose (MNXM1371095; chebi:17399), C5H10O5, charge 0, SMILES O=C(CO)[C@H](O)[C@@H](O)CO
- H(+) (MNXM1; mnx:PROTON), H, charge 1, SMILES [H+]
- NADPH (MNXM738702; chebi:57783), C21H26N7O17P3, charge -4, SMILES NC(=O)C1=CN([C@@H]2O[C@H](COP(=O)([O-])OP(=O)([O-])OC[C@H]3O[C@@H](N4C=NC5=C4N=CN=C5N)[C@H](OP(=O)([O-])[O-])[C@@H]3O)[C@@H](O)[C@H]2O)C=CC1
- NADP(+) (MNXM5; chebi:58349), C21H25N7O17P3, charge -3, SMILES NC(=O)C1=CC=C[N+]([C@@H]2O[C@H](COP(=O)([O-])OP(=O)([O-])OC[C@H]3O[C@@H](N4C=NC5=C4N=CN=C5N)[C@H](OP(=O)([O-])[O-])[C@@H]3O)[C@@H](O)[C@H]2O)=C1
- xylitol (MNXM737068; chebi:17151), C5H12O5, charge 0, SMILES OC[C@@H](O)[C@H](O)[C@@H](O)CO
EC numbers: 1.1.1; 1.1.1.10 (L-xylulose reductase)

The same reaction in each source database:
- BiGG XYLUR (Xylulose reductase): Nicotinamide adenine dinucleotide phosphate + Xylitol C5H12O5 = H+ + Nicotinamide adenine dinucleotide phosphate - reduced + L-Xylulose
- MetaCyc L-XYLULOSE-REDUCTASE-RXN: xylitol + NADP+ <=> L-xylulose + NADPH + H+
- Rhea 17025: xylitol + NADP(+) = L-xylulose + NADPH + H(+)
- SABIO-RK 1959: NADP+ + Xylitol = H+ + NADPH + L-Xylulose
- SABIO-RK 8234: NADP+ + Xylitol = H+ + NADPH + Xylulose
- VMH XYLUR: h + Nicotinamide adenine dinucleotide phosphate - reduced + L-xylulose => Nicotinamide adenine dinucleotide phosphate + xylitol
